Organism: Homo sapiens
Category: Metabolite Pathway / Metabolic

## Summary
Metabolites of Rupatadine are predicted with biotransformer.

## Proteins
Cytochrome P450 1A2 (CYP1A2, P05177); Cytochrome P450 3A4 (CYP3A4, P08684)

## Compounds and other labels in the diagram
Liver; Rupatadine

## References
PMID 35536252, PMID 2575218, PMID 3755823, PMID 3462722, PMID 11181494, PMID 3460094, PMID 3267210

Pathway: Rupatadine Predicted Metabolism Pathway (SMP0174791, PW176469)